MNXR99950: Beta-galactosidase, lysosomal

Reaction: D-Galactose (MNXM1364488) + Keratan sulfate I, degradation product 18 (MNXM8790) = Keratan sulfate I, degradation product 17 (MNXM8789) + H2O (WATER)
Not balanced or not checked.
Compounds:
- D-Galactose (MNXM1364488; biggM:gal), C6H12O6, charge 0, SMILES OC[C@H]1O[C@H](O)[C@H](O)[C@@H](O)[C@H]1O
- Keratan sulfate I, degradation product 18 (MNXM8790; biggM:ksi_deg18)
- Keratan sulfate I, degradation product 17 (MNXM8789; biggM:ksi_deg17)
- H2O (WATER; mnx:WATER), H2O, charge 0, SMILES [H]O[H]

The same reaction in each source database:
- BiGG GALASE7ly (Beta-galactosidase, lysosomal): D-Galactose + Keratan sulfate I, degradation product 18 = H2O H2O + Keratan sulfate I, degradation product 17
